References for Organohalide Respiration-driven PMF Generation (OH-PMF) Family (TC 3.D.15)

Adrian, L., R.G. Sawers, and D. Deobald. (2025). Organohalide respiration in Dehalococcoides strains represents a novel mode of proton motive force generation. Adv Microb Physiol 86: 141-173.
Atashgahi, S. (2019). Discovered by genomics: putative reductive dehalogenases with N-terminus transmembrane helixes. FEMS Microbiol Ecol 95:.